Pathway figure: Metabolic pathway for ornithine
Paper: A Remarkable Difference That One Fluorine Atom Confers on the Mechanisms of Inactivation of Human Ornithine Aminotransferase by Two Cyclohexene Analogues of γ-Aminobutyric Acid. Wei Zhu, et al. J Am Chem Soc. ;142(10):4892-4903. PMC7134380, F1
